One subsystem of Scott2024 - Genome-scale metabolic model of Clostridium luticellarii (BioModels MODEL2411260001), a genome-scale metabolic model of Clostridium luticellarii: 7 reactions and 7 genes.
The model assigns no subsystems; reactions are grouped by the KEGG pathway of their KEGG reaction, so a group may be only a fragment of its pathway.

reaction | equation | compartment | EC | gene rule | PMID
Folate reductase | Folate + NADPH → 7,8-Dihydrofolate + NADP+ | cytosol | 1.5.1.3 | PRR85040.1 | -
Dihydrofolate reductase | 7,8-Dihydrofolate + H+ + NADPH ⇌ NADP+ + 5,6,7,8-Tetrahydrofolate | cytosol | 1.5.1.3 | PRR85040.1 | -
TetrahydrofolateL glutamate gamma ligase  ADP forming | ATP + L-Glutamate + 5,6,7,8-Tetrahydrofolate ⇌ ADP + H+ + Phosphate + Tetrahydrofolyl Glu 2 | cytosol | 6.3.2.17 | CLJU_RS17100 | -
4-amino-4-deoxychorismate synthase | Chorismate + L-Glutamine → 4-amino-4-deoxychorismate + L-Glutamate | cytosol | 2.6.1.85 | PRR78954.1 and (CLJU_RS17715 or PRR81984.1) | -
4-aminobenzoate synthase | 4-amino-4-deoxychorismate → 4-Aminobenzoate + H+ + Pyruvate | cytosol | 4.1.3.38 | PRR81983.1 | -
Dihydropteroate synthase | 4-Aminobenzoate + 6-hydroxymethyl-dihydropterin pyrophosphate → Dihydropteroate + Diphosphate | cytosol | 2.5.1.15 | CLJU_RS03115 | -
Dihydrofolate synthase | ATP + Dihydropteroate + L-Glutamate → ADP + 7,8-Dihydrofolate + H+ + Phosphate | cytosol | 6.3.2.12, 6.3.2.17 | CLJU_RS17100 | -

Subsystem: Folate biosynthesis